Caption: Apolipoprotein E4 (APOE4) affects multiple different pathways in Alzheimer disease (AD) pathogenesis. Key functional pathways are shown, and the arrows within the boxes depict the effects of APOE4 compared with APOE3. Pathways are shown in red boxes if evidence suggests that APOE4 increases risk of AD via a gain of toxic function. The effects on the lipid transport pathway, shown in blue, represent a potential loss of physiological function of APOE4 relative to APOE3. Pathways shown in grey are unclassified either owing to insufficient evidence or the potential for both gain of toxic and loss of physiological function. The two thicker arrows indicate the importance of the Aβ-related pathway as the key mechanism by which APOE influences AD. Aβ, amyloid-β; α-syn, α-synuclein; BBB, blood–brain barrier; TDP43, TAR DNA-binding protein 43.
Paper: Apolipoprotein E and Alzheimer disease: pathobiology and targeting strategies. Yu Yamazaki, et al. Nat Rev Neurol. ;15(9):501-518. PMC7055192, F4
Pathway figure: Apolipoprotein E and Alzheimer disease: pathobiology and targeting strategies
